3-Hydroxyoctanoate
KEGG compound C20793
Also called: 3-Hydroxyoctanoic acid

[Properties]
* Formula: C8H16O3
* Exact mass: 160.1099
* Mol weight: 160.21

[Pathways]
* cAMP signaling pathway (map04024)

[Cross-references]
* CAS: 14292-27-4
* PubChem: 254741260
